ModelSEED biochemistry: EC 1.23.1

7 reactions.

rxn25063 | (+)-pinoresinol reductase | NADP + (+)-lariciresinol <=> NADPH + H+ + (+)-Pinoresinol | EC 1.23.1.-, 1.23.1.1; MetaCyc RXN-8678; Rhea 34419, 34420, 34421, 34422
rxn41396 | unnamed reaction | NADP + Dimethoxylariciresinol <=> NADPH + H+ + Syringaresinol | EC 1.23.1.-; MetaCyc RXN-19408
rxn22914 | RXN-12451.c | NADPH + H+ + (+)-Pinoresinol <=> NADP + Lariciresinol | EC 1.23.1.1, 1.3.1.-; KEGG R10225; MetaCyc RXN-12451; also called (+)-lariciresinol:NADP+ oxidoreductase
rxn25064 | (+)-lariciresinol lyase | NADPH + H+ + (+)-lariciresinol <=> NADP + Secoisolariciresinol | EC 1.23.1.2, 4.2.99.-; dG'0 -9.2 +/- 0.8 kcal/mol (eQuilibrator); MetaCyc RXN-8679; Rhea 34423, 34424, 34425, 34426
rxn40087 | (-)-secoisolariciresinol:NADP+ oxidoreductase | NADP + Secoisolariciresinol <=> NADPH + H+ + Lariciresinol | EC 1.23.1.2; dG'0 9.2 +/- 0.8 kcal/mol (eQuilibrator); KEGG R10226
rxn25068 | RXN-8683.c | NADPH + H+ + Pinoresinol <=> NADP + Lariciresinol | EC 1.23.1.3, 1.3.1.-; KEGG R10227; MetaCyc RXN-8683; Rhea 34427, 34428, 34429, 34430; also called (-)-lariciresinol:NADP+ oxidoreductase
rxn25069 | RXN-8684.c | NADPH + H+ + Lariciresinol <=> NADP + (+)-secoisolariciresinol | EC 1.23.1.4, 1.3.1.-; dG'0 -9.2 +/- 0.8 kcal/mol (eQuilibrator); KEGG R10228; MetaCyc RXN-8684; Rhea 34431, 34432, 34433, 34434; also called (+)-secoisolariciresinol:NADPH+ oxidoreductase